Slco4c1 (MGI:MGI:2442784)
GO-CAM causal activity model. Organism: Mus musculus.

Annotated activities:
- Slco4c1 acts causally upstream of or within transmembrane transport [sequence orthology: GO_REF:0000008]
- Slco4c1 has transmembrane transporter activity [sequence orthology: GO_REF:0000008]
Other statements:
- Slco4c1 (located in basolateral plasma membrane) [sequence orthology: GO_REF:0000008]